MNXR96134: ATP synthase (10 protons for three ATP)

Reaction: 10 PMF [side 1] + 3 H(+) [side 2] + 3 ADP [side 2] + 3 phosphate [side 2] = 10 PMF [side 2] + 3 ATP [side 2] + 3 H2O [side 2]
Mass and charge balanced. Transport between compartments.
Compounds:
- PMF (MNXM01; mnx:PMF), H, charge 1, SMILES [H+]
- H(+) (MNXM1; mnx:PROTON), H, charge 1, SMILES [H+]
- ADP (MNXM40333; chebi:456216), C10H12N5O10P2, charge -3, SMILES NC1=NC=NC2=C1N=CN2[C@@H]1O[C@H](COP(=O)([O-])OP(=O)([O-])[O-])[C@@H](O)[C@H]1O
- phosphate (MNXM9; chebi:43474), HO4P, charge -2, SMILES [H]OP(=O)([O-])[O-]
- ATP (MNXM3; chebi:30616), C10H12N5O13P3, charge -4, SMILES NC1=NC=NC2=C1N=CN2[C@@H]1O[C@H](COP(=O)([O-])OP(=O)([O-])OP(=O)([O-])[O-])[C@@H](O)[C@H]1O
- H2O (WATER; mnx:WATER), H2O, charge 0, SMILES [H]O[H]

The same reaction in each source database:
- BiGG ATPS10_3 (ATP synthase (10 protons for three ATP)): 3 ATP C10H12N5O13P3 [cytosol] + 7 H+ [cytosol] + 3 H2O H2O [cytosol] = 3 ADP C10H12N5O10P2 [cytosol] + 3 Phosphate [cytosol] + 10 H+ [extracellular]
- BiGG ATPS10rpp (ATP synthase (10 protons for 3 ATP) (periplasm)): 3 ATP C10H12N5O13P3 [cytosol] + 7 H+ [cytosol] + 3 H2O H2O [cytosol] = 3 ADP C10H12N5O10P2 [cytosol] + 3 Phosphate [cytosol] + 10 H+ [periplasm]
